Candidate Homo sapiens genes, from OCR of the figure and alias matching: PRL, MC2R, JAK2
Candidate Mus musculus genes, from OCR of the figure and alias matching: Prl, Mc2r, Jak2

Caption: Molecular biological features in the adrenal gland of Hatano rats. In HAA rats, corticosterone synthesis is mediated by the cAMP/protein kinase A (PKA) signaling pathway. In LAA rats, corticosterone synthesis is also mediated by the JAK2/STAT5 signaling pathway. Under stress, the pituitary gland secretes prolactin, which binds to Prlr. PRL/Prlr activates JAK2. The activated JAK2 mediates phosphorylation of STAT5, which induces corticosterone synthesis.
Paper: Hatano rats selectively bred for high- and low-avoidance learning: an overview. Ryo Ohta, et al. Exp Anim. 2019;68(2):127-136. PMC6511523, F4
Pathway figure: Molecular biological features in the adrenal gland of Hatano rats
